A KEGG ortholog group

[Functional classification]
* KEGG Orthology (KO) > Brite Hierarchies > Protein families: genetic information processing > Transcription machinery
* Transcription machinery > Eukaryotic type > RNA polymerase II system > Mediator complex > Other mediators

Name of this ortholog: mediator of RNA polymerase II transcription subunit 32
KEGG ortholog K27471
Symbol: MED32

[Genes in model organisms]
* Arabidopsis thaliana (thale cress): MED32
* Oryza sativa japonica (Japanese rice): 4349300

[References]
* Hemsley PA et al. The Arabidopsis mediator complex subunits MED16, MED14, and MED2 regulate mediator and RNA polymerase II recruitment to CBF-responsive cold-regulated  genes. Plant Cell 26:465-84 (2014) doi:10.1105/tpc.113.117796
